TMSB4XP2: innate immunity interactions
Curated in InnateDB. Organism: Homo sapiens.

- ALAS1 interacts with TMSB4XP2 (physical association). two hybrid, PMID 25416956